Organism: Homo sapiens
Source: HGNC, mainclass

Members (4):
IZUMO1, IZUMO2, IZUMO3, IZUMO4

Category: IZUMO family